Caption: Overview of the Complement System. Bacteria like L. monocytogenes can activate the complement system in one of three ways. In the classical pathway, antibodies (Ab) bind to the bacterial surface and undergo a conformational change allowing C1q to bind their Fc region. The activated C1 complex then cleaves C4 and C2 to generate the classical C3 convertase, C4bC2a. In the lectin pathway, mannose binding lectin (MBL) binds mannose residues on the surface of L. monocytogenes. MBL can then form a complex with MASP-1 and MASP-2 that cleaves C4 and C2 similar to the C1 complex. Finally, in the alternative pathway, the spontaneous hydrolysis of C3 leads to the formation of a fluid phase C3 convertase C3(H2O)Bb that can cleave C3. C3b then deposits on the surface of L. monocytogenes and binds factor B (fB) to form the alternative pathway C3 convertase, C3bBb. This convertase allows for the complement amplification loop. Ultimately, all pathways converge on C3 and result in the generation of three types of complement effector molecules: C3b, C3a and C5a, and the membrane attack complex (C5b-9).
Paper: Innate and adaptive immunologic functions of complement in the host response to Listeria monocytogenes infection. Daniel G. Calame, et al. Immunobiology. ;221(12):1407-1417. PMC5345573, F2
Pathway figure: Overview of the Complement System
